Ortholog: zinc finger protein 638
KEGG ortholog K24692
Symbol: ZNF638

## Functional classification
  KEGG Orthology (KO) > Brite Hierarchies > Protein families: genetic information processing > Transcription factors
  Transcription factors > Eukaryotic type > Zinc finger > Cys2His2 others

## Genes in model organisms
  Homo sapiens (human): ZNF638
  Mus musculus (house mouse): Zfp638
  Rattus norvegicus (rat): Zfp638
  Danio rerio (zebrafish): znf638

## References
  Inagaki H et al. A large DNA-binding nuclear protein with RNA recognition motif and serine/arginine-rich domain. J Biol Chem 271:12525-31 (1996) PMID:8647861
